Organism: Streptococcus suis (strain 98HAH33)

Sub-pathway: AMP from IMP
Step 1 of 2: Adenylosuccinate synthetase, gene purA (SSU98_1971), UniProt A4W440, EC 6.3.4.4
  IMP + L-aspartate + GTP = N(6)-(1,2-dicarboxyethyl)-AMP + GDP + phosphate + 2 H(+) [RHEA:15753]
  Cofactors: Mg(2+)
  Location: Cytoplasm
  Function: Plays an important role in the de novo pathway of purine nucleotide biosynthesis. Catalyzes the first committed step in the biosynthesis of AMP from IMP.
  Evidence for the pathway: by sequence model

Pathway: AMP biosynthesis via de novo pathway (purine metabolism) in Streptococcus suis (strain 98HAH33).
